TSC22D4 (TSC22 domain family member 4)
Homo sapiens, PhosphoSitePlus regulatory sites

Protein type: DNA-binding
UniProt: Q9Y3Q8

Modified sites with a known effect (1):
- S264 phosphorylation: PLDSRPSsPALYFTH | function: intracellular localization | process: carcinogenesis, induced | note: TSC22D4-S264 phosphorylation is required to promote Ras medicated tumorigenesis | PMID 37607779
